EC 4.2.1.39: gluconate dehydratase

Class: Lyases (EC 4.-.-.-) > Carbon-oxygen lyases (EC 4.2.-.-) > Hydro-lyases (EC 4.2.1.-)
Reaction catalysed:
- D-gluconate = 2-dehydro-3-deoxy-D-gluconate + H2O
Rhea reactions: D-gluconate = 2-dehydro-3-deoxy-D-gluconate + H2O (RHEA:21612)
Comments:
- The enzyme shows no activity with D-galactonate. cf. EC 4.2.1.140.
Cofactors recorded on its proteins: Mg(2+) (11), Co(2+) (1), Mn(2+) (1), Ni(2+) (1), [2Fe-2S] cluster (1)
Pathways recorded on its proteins:
- Carbohydrate acid metabolism; D-gluconate degradation (3)
- Carbohydrate metabolism; D-xylose degradation (1)

Swiss-Prot proteins (11 in 11 organisms):
- Caulobacter vibrioides (strain ATCC 19089 / CIP 103742 / CB 15) (Caulobacter crescentus): xylD (Q9A9Z2)
- Chromohalobacter israelensis (strain ATCC BAA-138 / DSM 3043 / CIP 106854 / NCIMB 13768 / 1H11) (Chromohalobacter salexigens): manD (Q1QT89)
- Halomonas elongata (strain ATCC 33173 / DSM 2581 / NBRC 15536 / NCIMB 2198 / 1H9): rspA (E1V4Y0)
- Musicola paradisiaca (strain Ech703) (Dickeya paradisiaca) (Dickeya dadantii): Dd703_0947 (C6CBG9)
- Pantoea ananatis (strain LMG 20103): rspA (D4GJ14)
- Picrophilus torridus (strain ATCC 700027 / DSM 9790 / JCM 10055 / NBRC 100828 / KAW 2/3): gad (Q6L1T2)
- Saccharolobus solfataricus (strain ATCC 35092 / DSM 1617 / JCM 11322 / P2) (Sulfolobus solfataricus): gad (Q97U27)
- Salmonella enteritidis PT4 (strain P125109): SEN1436 (B5R541)
- Salmonella virchow (strain SL491): SeV_A0456 (B5QBD4)
- Streptomyces bingchenggensis (strain BCW-1): SBI_01856 (D7BPX0)
- Thermoproteus tenax: gad (Q704D2)
